Brivoligide (USAN)
KEGG drug D11341

## Properties
Formula: C444H561N177O272P44
Exact mass: 14085.3962
Mol weight: 14092.08
Type: DNA decoy

## Efficacy
Pain relief

## Targets
EGR1

## Classification
Target-based classification of drugs > Not elsewhere classified > Genetic information processing > Transcription factor > EGR1

## Comment
Prevention of post-surgical pain

## Cross-references
CAS: 1803075-42-4
PubChem: 384585319
